iCHOv1_DG44: N-Glycan Degradation
Organism: Cricetulus griseus
10 reactions and 12 genes.
The model file names no subsystems; reactions are grouped by the subsystem or pathway that their identifiers have in BiGG, VMH, KEGG or MetaCyc, so a group may be only a fragment of its pathway.

reaction | equation | compartment | EC | gene rule | PMID
FUCASEe: Alpha-fucosidase, extracellular | H2O + PA6 → L-Fucose + De-Fuc form of PA6 | extracellular space | - | Fuca2 | -
FUCASEly: Alpha-fucosidase, lysosomal | H2O + PA6 → L-Fucose + De-Fuc form of PA6 | lysosome | - | Fuca1 | -
GASNASEly: Glycosylasparaginase, lysosomal | H2O + De-Fuc form of PA6 → Asn X Ser FSLASH Thr l + De-Fuc form of PA6 (w/o peptide linkage) | lysosome | - | Aga | -
ENGASEly: Endo-beta-N-acetylglucosaminidase, lysosomal | H2O + De-Fuc form of PA6 (w/o peptide linkage) → N-Acetyl-D-glucosamine + De-Fuc, reducing GlcNAc removed form of PA6 (w/o peptide linkage) | lysosome | - | - | -
GASNASE2ly: Glycosylasparaginase, lysosomal | H2O + N-Acetyl-beta-D-glucosaminyl-1,2-alpha-D-mannosyl-1,3-(N-acetyl-beta-D-glucosaminyl-1,2-alpha-D-mannosyl-1,6)-(N-acetyl-beta-D-glucosaminyl-1,4)-beta-D-mannosyl-1,4-N-acetyl-beta-D-glucosaminyl-R → Asn X Ser FSLASH Thr l + N2m2nmasn (w/o peptide linkage) | lysosome | - | Aga | -
ENGASE2ly: Endo-beta-N-acetylglucosaminidase, lysosomal | H2O + N2m2nmasn (w/o peptide linkage) → N-Acetyl-D-glucosamine + Reducing GlcNAc removed form of n2m2nmasn (w/o peptide) | lysosome | - | - | -
AHEXASE2ly: Beta-N-acetylhexosaminidase, lysosomal | 3 H2O + Reducing GlcNAc removed form of n2m2nmasn (w/o peptide) → 3 N-Acetyl-D-glucosamine + (alpha-D-mannosyl)2-beta-D-mannosyl-N-acetylglucosamine | lysosome | - | (LOC100756663 or LOC100756951 or LOC100766960) or Hexa or (Hexa and (LOC100756663 or LOC100756951 or LOC100766960)) | -
A_MANASEly: Alpha-mannosidase, lysosomal | 2 H2O + (alpha-D-mannosyl)2-beta-D-mannosyl-N-acetylglucosamine → 2 D-Mannose + Beta-1,4-mannose-N-acetylglucosamine | lysosome | - | Man2b1 | -
GALASE1ly: Beta-galactosidase, lysosomal | 2 H2O + De-Fuc, reducing GlcNAc removed, de-Sia form of PA6 (w/o peptide linkage) → 2 D-Galactose + De-Fuc, reducing GlcNAc removed, de-Sia, de-Gal form of PA6 (w/o peptide linkage) | lysosome | - | (Galns and Glb1 and Neu1 and Ctsa) or (Glb1 and Ctsa) | -
AHEXASEly: Beta-N-acetylhexosaminidase, lysosomal | 2 H2O + De-Fuc, reducing GlcNAc removed, de-Sia, de-Gal form of PA6 (w/o peptide linkage) → 2 N-Acetyl-D-glucosamine + (alpha-D-mannosyl)2-beta-D-mannosyl-N-acetylglucosamine | lysosome | - | (LOC100756663 or LOC100756951 or LOC100766960) or Hexa or (Hexa and (LOC100756663 or LOC100756951 or LOC100766960)) | -